Automatic matches of the figure's words to Homo sapiens gene names (unchecked): PTS, PAH, GCH1, HGD, FAH

Caption: Phenylalanine and BH4 pathway-associated miRNAs (a); tyrosine pathway-associated miRNAs (b)
Paper: A Systematic Bioinformatic Analysis of the miRNA Pathway in Inborn Errors of Amino Acid Metabolism Disorders. Harun Bayrak, et al. Mol Syndromol. 2026 Mar 11;NA(NA). PMC13105711, F3
Pathway figure: Systematic Bioinformatic Analysis of the miRNA Pathway in Inborn Errors of Amino Acid Metabolism Disorders
